cyanidin 3-O-(beta-D-xylosyl-(1->2)-beta-D-galactoside) (cpd34937) in ModelSEED biochemistry

formula C26H28O15, charge 0, mass 580.498; SMILES [O-]c1cc(O)cc2[o+]c(-c3ccc(O)c(O)c3)c(O[C@@H]3O[C@H](CO)[C@H](O)[C@H](O)[C@H]3O[C@@H]3OC[C@@H](O)[C@H](O)[C@H]3O)cc12; InChIKey ZPPQIOUITZSYAO-MNOAYJSQSA-N

Synonyms: cyanidin 3-O-[beta-D-xylosyl-(1->2)]-beta-D-galactoside

MetaCyc CPD-15012

Formed in:
- UDP-xylose + Cyanidin 3-O-galactoside <=> UDP + H+ + cyanidin 3-O-(beta-D-xylosyl-(1->2)-beta-D-galactoside) (rxn44943, EC 2.4.2.50)
Consumed in:
- UDP-glucose + cyanidin 3-O-(beta-D-xylosyl-(1->2)-beta-D-galactoside) <=> UDP + H+ + cyanidin 3-O-(6-O-beta-D-glucosyl-2-O-beta-D-xylosyl-beta-D-galactoside) (rxn47803)